One subsystem of OptFlux repository model iFap484, a genome-scale metabolic model of Faecalibacterium prausnitzii: 1 reaction.

Boundary reactions, boundary, both ways: Co2+_Co.

Subsystem: Cobalt/Exchange